MNXR109970: mannosyl-oligosaccharide glucosidase

Reaction: beta-D-glucose + G00171 = G00009 + H2O
Not balanced or not checked.
Compounds:
- beta-D-glucose (MNXM1364060; chebi:15903), C6H12O6, charge 0, SMILES OC[C@H]1O[C@@H](O)[C@H](O)[C@@H](O)[C@@H]1O
- G00171 (MNXM9298; keggG:G00171)
- G00009 (MNXM9288; keggG:G00009)
- H2O (WATER; mnx:WATER), H2O, charge 0, SMILES [H]O[H]
EC numbers: 3.2.1.106 (mannosyl-oligosaccharide glucosidase)

The same reaction in each source database:
- KEGG R05979: H2O + G00009 <=> beta-D-Glucose + G00171
